# SdaR regulon

Organism: Vibrio fischeri ES114
Source: RegPrecise 3
Regulator type: Transcription factor
Regulation mode: activator
Size: 2 genes in 1 operons
Method: comparative genomics reconstruction; positions are relative to the first gene's start codon

Regulated operons:
- grtP-garK. Site: ATTTGTGCAATTGCACAATG at -121 (score 6.6). Genes: grtP (VF_2156): D-glycerate transporter, GntP family; garK (VF_2157): Glycerate kinase (EC 2.7.1.31).

Biological process: Glycerate utilization
Effector: D-glycerate
Regulator family: SdaR
Regulator locus tag: VF_2155
Regulog: SdaR - Vibrionales
